Haiman2020 Functional enzyme states in the E.coli glycolytic proteome metabolic model (BioModels MODEL2012150003): Reactions with no subsystem
Organism: Escherichia coli
2 reactions.

1. H+ sink
   H+ <->  (cytosol)

2. H2O H2O sink
   H2O <->  (cytosol)